MNXR118558: reaction in the MetaNetX namespace

Reaction: 5-S-cysteinyldopa = 1,4-benzothiazinyl-alanine + H(+) + H2O
Mass and charge balanced.
Compounds:
- 5-S-cysteinyldopa (MNXM11234; chebi:195517), C12H16N2O6S, charge 0, SMILES [NH3+][C@@H](CSC1=CC(C[C@H]([NH3+])C(=O)[O-])=CC(O)=C1O)C(=O)[O-]
- 1,4-benzothiazinyl-alanine (MNXM114579; metacycM:CPD-15155), C12H13N2O5S, charge -1, SMILES [NH3+][C@@H](CC1=CC(O)=C2NC(C(=O)[O-])CSC2=C1)C(=O)[O-]
- H(+) (MNXM1; mnx:PROTON), H, charge 1, SMILES [H+]
- H2O (WATER; mnx:WATER), H2O, charge 0, SMILES [H]O[H]

The same reaction in each source database:
- MetaCyc RXN-14186: 5-S-cysteinyldopa = 1,4-benzothiazinyl-alanine + H2O + H+
- ModelSEED rxn47843: Cysteinyldopa = H2O + H+ + 1,4-benzothiazinyl-alanine
